Relations of Homo sapiens TCF19 in Comparative Toxicogenomics Database, through Pathway Commons
Pathway Commons computed the links between genes from records about chemicals. Many just mean that two genes share a chemical or a treatment in the cited papers.

TCF19 has its expression controlled by NOG [PMID 27188386]; PIK3CA [PMID 20453058].
TCF19 has its state changed by AGL [PMID 24700805, 29042441]; AHR [PMID 8738555, 29042441]; DEK [PMID 28558019, 29042441]; ESR1 [PMID 29042441, 31520823]; FAM66C [PMID 29042441, 34418280]; FGF21 [PMID 15902306, 29042441]; G3BP1 [PMID 29042441, 35945655]; HNF1B [PMID 29042441, 32623698]; IGF1 [PMID 29042441, 29330302]; INS [PMID 3511099, 7956951, 8725009, 8895337, 9589670, 11162573 and 20 more]; KCND2 [PMID 29042441, 34418280]; LPL [PMID 20628023, 29042441]; MIR23B [PMID 29042441, 34418280]; NAT2 [PMID 29042441]; NR0B2 [PMID 22062806, 29042441]; NR1I2 [PMID 24204015, 26616219, 29042441]; NUPR1 [PMID 16822955, 29042441]; PKM [PMID 22574221, 29042441]; PON2 [PMID 16185677, 29042441]; PPARA [PMID 20404010, 29042441]; PPARG [PMID 29042441, 32623698]; RBP4 [PMID 29042441, 31228551]; RETN [PMID 14671216, 29042441]; RNASEL [PMID 24651439, 29042441]; SGK2 [PMID 24204015, 29042441].
TCF19 has its state changed by SLC2A1 [PMID 21265952, 23615963, 29042441]; SLC5A1 [PMID 23927891, 29042441]; TNF [PMID 7956951, 20943792, 29042441]; YWHAZ [PMID 29042441, 35945655].
TCF19 is affected by (-)-demecolcine [PMID 23649840]; 17beta-estradiol [PMID 18310284, 19167446]; 5-fluorouracil [PMID 15331170]; Arsenic Trioxide [PMID 26705709]; CGP 52608 [PMID 28238834]; Copper [PMID 20971185]; Dasatinib [PMID 20579391]; Enterolactone [PMID 19167446]; FR900359 [PMID 37730182]; Glucose [PMID 29042441]; L-ascorbic acid [PMID 26424790]; Lactic Acid [PMID 30851411]; Lasiocarpine [PMID 32234424]; Resveratrol [PMID 19167446]; Vincristine [PMID 23649840]; acrolein [PMID 32699268]; acrylamide [PMID 32763439]; aflatoxin B1 [PMID 20106945, 22100608, 25378103]; alpha-pinene [PMID 32699268]; aristolochic acid A [PMID 33212167]; azathioprine [PMID 22623647]; benzo[a]pyrene [PMID 22228805, 27901495, 32234424]; benzo[a]pyrene diol epoxide I [PMID 20382639]; bisphenol A [PMID 25181051, 29275510, 30816183, 30903817, 32145629, 32528016 and 1 more]; bortezomib [PMID 17659339].
TCF19 is affected by cadmium atom [PMID 21120746]; calcitriol [PMID 21592394]; cisplatin [PMID 27594783]; cobalt dichloride [PMID 19320972, 20105288, 24386269]; copper(II) sulfate [PMID 19549813]; coumestrol [PMID 19167446]; cyclosporin A [PMID 20106945, 21632981, 25562108]; dexamethasone [PMID 26424790]; dioxygen [PMID 26516004]; dorsomorphin [PMID 27188386]; ethyl methanesulfonate [PMID 23649840]; formaldehyde [PMID 23649840]; fulvestrant [PMID 19016759]; glycerol 2-phosphate [PMID 26424790]; leflunomide [PMID 28988120]; methyl methanesulfonate [PMID 23649840]; methylmercury chloride [PMID 28001369]; ozone [PMID 32699268]; paracetamol [PMID 22230336]; phytoestrogen [PMID 18310284]; quercetin [PMID 21632981]; silicon dioxide [PMID 23806026]; sirolimus [PMID 19016759]; sodium arsenite [PMID 29301061, 34032870]; sulforaphane [PMID 31838189].
TCF19 is affected by sunitinib [PMID 31533062]; testosterone [PMID 21592394]; thapsigargin [PMID 22378314]; valproic acid [PMID 19136453, 20546886, 21427059, 23179753, 24383497, 24935251 and 4 more]; volatile organic compound [PMID 32699268].
TCF19 is in a complex with CHD2; RORA.